Ortholog: upstream-binding transcription factor
KEGG ortholog K09273
Symbol: UBTF

## Diseases
Childhood-onset neurodegeneration with brain atrophy (H02476)

## Functional classification
KEGG Orthology (KO) > Brite Hierarchies > Protein families: genetic information processing > Transcription factors
KEGG Orthology (KO) > Brite Hierarchies > Protein families: genetic information processing > Transcription machinery
Transcription factors > Eukaryotic type > beta-Scaffold factors with minor groove contacts > UBF
Transcription machinery > Eukaryotic type > RNA polymerase I system > Other transcription-related factors > UBF

## Genes in model organisms
Homo sapiens (human): UBTF
Mus musculus (house mouse): Ubtf
Arabidopsis thaliana (thale cress): 3xHMG-box1, 3xHMG-box2
Rattus norvegicus (rat): Ubtf
Danio rerio (zebrafish): ubtf, ubtfl
Oryza sativa japonica (Japanese rice): 4328927

## References
Friedrich JK et al. TBP-TAF complex SL1 directs RNA polymerase I pre-initiation complex formation and stabilizes upstream binding factor at the rDNA promoter. J Biol Chem 280:29551-8 (2005) doi:10.1074/jbc.M501595200
Kwon H and Green MR. The RNA polymerase I transcription factor, upstream binding factor, interacts directly with the TATA box-binding protein. J Biol Chem 269:30140-6 (1994) PMID:7982918
